octanoyl-[acyl-carrier protein] biosynthesis (mitochondria, yeast)

Organism: Arabidopsis thaliana
Source: AraCyc PMN 17

Identifier: PWY-7388
Pathway class: Fatty Acid Biosynthesis
Linked pathways: a 3-oxooctanoyl-[acp] -> after 1 cycle of fatty acid synthesis type II
References: PMID 9218413, 19028688, 11509667, 16246072, 18779316, 15387819

Summary:
Supporting evidence for this pathway in Arabidopsis thaliana col: This pathway is on the list of Accept-If-Predicted Pathways (AIPP) generated for the COMET project, which includes pathways that are present widely throughout the plant kingdom. The AIPP list contains pathways that are automatically accepted if they are predicted for any plant species database. However, AIPP pathways are not automatically imported into databases if they are not predicted by the Pathologic program. Summary from MetaCyc: Fatty acid biosynthesis in eukaryotic organisms is carried out in independent, dual cellular locations, the cytosol with fatty acid synthase (FAS) complexes (FAS I type) synthesizing fatty acids [PMID 6137188, 16950653] (for example palmitate biosynthesis (cytoplasm)) and the mitochondria where monofunctional enzymes encoded in the yeast nucleus catalyze the various steps of fatty acid biosynthesis (FAS II type) [PMID 19028688, 9187370]. The latter resembles the bacterial FAS II system (see lipoate biosynthesis and incorporation I, lipoate biosynthesis and incorporation II) but except for octanoate, the precursor for (R)-lipoate [PMID 9218413], the functions of other final products made by the pathway remain unclear and require further research [PMID 19028688]. It has been speculated that the main purpose of mitochondrial fatty acid biosynthesis lies in the maintenance of mitochondria [PMID 11509667] and respiration [PMID 16246072] which is closely connected to (R)-lipoate biosynthesis and incorporation [PMID 9037098, 9218413, 18779316] but may also contribute fatty acids as constituent of mitochondrial phospholipid membranes. In addition, novel links have been proposed to exist between mitochondrial fatty acid synthesis and RNA processing where products from the mitochondrial FAS II pathway are required for RNase P activity in yeast which in turn is controlled by positive feedback mechanisms [PMID 18779316, 19686777]. The mitochondrial fatty acid biosynthesis involves an initiation sequence (see fatty acid biosynthesis initiation (mitochondria)) and an elongation sequence that involves four enzymes and produces an acyl-[acyl carrier protein] (acyl-[acp]). In each cycle the acyl-[acp] product is condensed with malonyl-[acp] formed in the initiation pathway, resulting in its elongation by two carbons. The cycle is repeated three times until octanoyl-[acp] is formed [PMID 18779316]. The last enzyme of the initiation pathway (YER061C), which produces acetoacetyl-[acp], participates in both initiation and elongation, as the reaction it catalyzes is also the first of the 4 elongation steps - the condensation of a substrate with malonyl-[acp]. The subsequent reduction to a (3R)-3-hydroxybutanoyl-[acp] by the 3-oxoacyl-[acyl-carrier-protein] reductase (YKL055C) [PMID 9388293, 14562095] is followed by the dehydration reaction that produces a (2E)-but-2-enoyl-[acp] [PMID 15387819]. The enzyme catalyzing the dehydration (G3O-31118) differs from the prior enzymes in the pathway by a lack of homology to the corresponding prokaryotic enzyme. The enoyl-[acyl-carrier-protein] reductase (G3O-29006) catalyzes the formation of the end product of the first cycle, butanoyl-[acp]. This enzyme also shows no obvious homology to its bacterial counterpart [PMID 11509667, 12614607]. The cycle repeats itself until octanoyl-[acp] is produced. This product serves as the precursor for (R)-lipoate biosynthesis (see lipoate biosynthesis and incorporation IV (yeast).

Reaction steps:
1. an acetyl-[acp] + a malonyl-[acp] + H+ => a soluble [acyl-carrier protein] + an acetoacetyl-[acp] + CO2 (EC 2.3.1.41, 2.3.1.179; 3-OXOACYL-ACP-SYNTH-BASE-RXN)
   enzyme: 3-oxoacyl-[acyl-carrier protein] synthase, encoded by KASII (AT1G74960)
2. an acetoacetyl-[acp] + NADPH + H+ => a (3R)-3-hydroxybutanoyl-[acp] + NADP+ (EC 1.1.1.100; RXN-9514)
   enzyme: acetoacetyl-[acyl-carrier-protein]:NADPH+ oxidoreductase, encoded by AT1G24360.1
3. a (3R)-3-hydroxybutanoyl-[acp] => H2O + a (2E)-but-2-enoyl-[acp] (EC 4.2.1.59; 4.2.1.58-RXN)
   enzyme: 3-hydroxyacyl-[acyl-carrier-protein] dehydratase, encoded by AT2G22230
4. a (2E)-but-2-enoyl-[acp] + NADPH + H+ => a butanoyl-[acp] + NADP+ (EC 1.3.1.104, 1.3.1.10, 1.3.1.39; RXN-9515)
   no enzyme is linked to this step in the database
5. a butanoyl-[acp] + a malonyl-[acp] + H+ => a 3-oxohexanoyl-[acp] + CO2 + a soluble [acyl-carrier protein] (EC 2.3.1.179, 2.3.1.41; RXN-9516)
   enzyme: butyryl-[acp]:malonyl-[acyl-carrier protein] C-acyltransferase (decarboxylating), encoded by AT5G46290.3
6. a 3-oxohexanoyl-[acp] + NADPH + H+ => a (3R)-3-hydroxyhexanoyl-[acp] + NADP+ (EC 1.1.1.100; RXN-9518)
   enzyme: (R)-3-hydroxyhexanoyl-[acyl-carrier-protein]:NADP+ oxidoreductase, encoded by AT1G24360.1
7. a (3R)-3-hydroxyhexanoyl-[acp] => a (2E)-hex-2-enoyl-[acp] + H2O (EC 4.2.1.59; RXN-9520)
   no enzyme is linked to this step in the database
8. a (2E)-hex-2-enoyl-[acp] + NADPH + H+ => a hexanoyl-[acp] + NADP+ (EC 1.3.1.104, 1.3.1.10, 1.3.1.39; RXN-9521)
   no enzyme is linked to this step in the database
9. a hexanoyl-[acp] + a malonyl-[acp] + H+ => a 3-oxooctanoyl-[acp] + CO2 + a soluble [acyl-carrier protein] (EC 2.3.1.179, 2.3.1.41; RXN-9523)
   enzyme: hexanoyl-[acp]:malonyl-[acyl-carrier protein] C-acyltransferase (decarboxylating), encoded by AT5G46290.3
10. a 3-oxooctanoyl-[acp] + NADPH + H+ => a (3R)-3-hydroxyoctanoyl-[acp] + NADP+ (EC 1.1.1.100; RXN-9524)
   enzyme: (R)-3-hydroxyoctanoyl-[acyl-carrier-protein]:NADP+ oxidoreductase, encoded by AT1G24360.1
11. a (3R)-3-hydroxyoctanoyl-[acp] => a (2E)-oct-2-enoyl-[acp] + H2O (EC 4.2.1.59; 4.2.1.59-RXN)
   no enzyme is linked to this step in the database
12. a (2E)-oct-2-enoyl-[acp] + NADPH + H+ => an octanoyl-[acp] + NADP+ (EC 1.3.1.104, 1.3.1.10, 1.3.1.39; RXN-9526)
   no enzyme is linked to this step in the database

Genes (22): FAB1, AT1G24360, AT2G22230, KASI, accD, CAC3, CAC2, CAC1, AT1G52670, AT3G15690, BCCP2, ACC1, ACC2, EMB3147, AT1G63380, AT3G55310, AT3G46170, AT3G55290, AT1G10310, AT2G17845, AT1G62610, AT5G10160
